alpha-D-Man-(1->2)-[alpha-D-Man-(1->3)-alpha-D-Man-(1->2)-alpha-D-Man-(1->2)-alpha-D-Man-(1->2)-alpha-D-Man-(1->3)]n-alpha-D-Man-(1->3)-alpha-D-Man-(1->3)-alpha-D-Man-(1->3)-alphaGlcNAc-PP-Und (cpd47319) in ModelSEED biochemistry

formula C147H243NO83P2R, charge -2; SMILES CC(=O)N[C@H]1[C@@H](OP(=O)([O-])OP(=O)([O-])OC/C=C(/C)CC/C=C(/C)CC/C=C(/C)CC/C=C(/C)CC/C=C(/C)CC/C=C(/C)CC/C=C(/C)CC/C=C(/C)CC/C=C(\C)CC/C=C(\C)CCC=C(C)C)O[C@H](CO)[C@@H](O)[C@@H]1O[C@H]1O[C@H](CO)[C@@H](O)[C@H](O[C@H]2O[C@H](CO)[C@@H](O)[C@H](O[C@H]3O[C@H](CO)[C@@H](O)[C@H](O[C@H]4O[C@H](CO)[C@@H](O)[C@H](O)[C@@H]4O[C@H]4O[C@H](CO)[C@@H](O)[C@H](O)[C@@H]4O[C@H]4O[C@H](CO)[C@@H](O)[C@H](O)[C@@H]4O[C@H]4O[C@H](CO)[C@@H](O)[C@H](O[C@H]5O[C@H](CO)[C@@H](O)[C@H](O[C@H]6O[C@H](CO)[C@@H](O)[C@H](O)[C@@H]6O[C@H]6O[C@H](CO)[C@@H](O)[C@H](O)[C@@H]6O[C@H]6O[C@H](CO)[C@@H](O)[C@H](O)[C@@H]6O[C@H]6O[C@H](CO)[C@@H](O)[C@H](O[C@H]7O[C@H](CO)[C@@H](O)[C@H](O*O[C@H]8O[C@H](CO)[C@@H](O)[C@H](O)[C@@H]8O)[C@@H]7O)[C@@H]6O)[C@@H]5O)[C@@H]4O)[C@@H]3O)[C@@H]2O)[C@@H]1O

Synonyms: alpha-D-mannosyl-(1->2)-[alpha-D-mannosyl-(1->3)-alpha-D-mannosyl-(1->2)-alpha-D-mannosyl-(1->2)-alpha-D-mannosyl-(1->2)-alpha-D-mannosyl-(1->3)]n-alpha-D-mannosyl-(1->3)-alpha-D-mannosyl-(1->3)-alpha-D-mannosyl-(1->3)-N-acetyl-alpha-D-glucosaminyl-diphospho-ditrans,octacis-undecaprenol

MetaCyc CPD-24281

Formed in:
- GDP-mannose + [alpha-D-Man-(1->3)-alpha-D-Man-(1->2)-alpha-D-Man-(1->2)-alpha-D-Man-(1->2)-alpha-D-Man-(1->3)]n-alpha-D-Man-(1->3)-alpha-D-Man-(1->3)-alpha-D-Man-(1->3)-alphaGlcNAc-PP-Und <=> GDP + H+ + alpha-D-Man-(1->2)-[alpha-D-Man-(1->3)-alpha-D-Man-(1->2)-alpha-D-Man-(1->2)-alpha-D-Man-(1->2)-alpha-D-Man-(1->3)]n-alpha-D-Man-(1->3)-alpha-D-Man-(1->3)-alpha-D-Man-(1->3)-alphaGlcNAc-PP-Und (rxn59073)
Consumed in:
- ATP + alpha-D-Man-(1->2)-[alpha-D-Man-(1->3)-alpha-D-Man-(1->2)-alpha-D-Man-(1->2)-alpha-D-Man-(1->2)-alpha-D-Man-(1->3)]n-alpha-D-Man-(1->3)-alpha-D-Man-(1->3)-alpha-D-Man-(1->3)-alphaGlcNAc-PP-Und <=> ADP + H+ + 3-O-phospho-alpha-D-Man-(1->2)-[alpha-D-Man-(1->3)-alpha-D-Man-(1->2)-alpha-D-Man-(1->2)-alpha-D-Man-(1->2)-alpha-D-Man-(1->3)]n-alpha-D-Man-(1->3)-alpha-D-Man-(1->3)-alpha-D-Man-(1->3)-alphaGlcNAc-PP-Und (rxn60104)